Causal activity model. Organism: Mus musculus.

1. activity of Fabp1 [PMID 21350192]
   is causally upstream of or within step 2 (lipid metabolic process) [PMID 21350192]

2. lipid metabolic process
   occurs in: enterocyte [PMID 21350192]

3. activity of Fabp2 [PMID 21350192]
   is causally upstream of or within step 4 (lipid metabolic process) [PMID 21350192]

4. lipid metabolic process
   occurs in: enterocyte [PMID 21350192]

5. activity of Fabp1 [PMID 21350192]
   is causally upstream of or within step 6 (acylglycerol biosynthetic process) [PMID 21350192]

6. acylglycerol biosynthetic process
   input: monoacylglycerol [PMID 21350192]
   occurs in: enterocyte [PMID 21350192]

7. activity of Fabp2 [PMID 21350192]
   is causally upstream of or within step 8 (triglyceride biosynthetic process) [PMID 21350192]

8. triglyceride biosynthetic process
   occurs in: enterocyte [PMID 21350192]

9. activity of Fabp1 [PMID 21350192]
   is causally upstream of or within step 10 (fatty acid oxidation) [PMID 21350192]

10. fatty acid oxidation
   occurs in: enterocyte [PMID 21350192]

11. activity of Fabp1 [PMID 21350192]
   is causally upstream of or within response to starvation [PMID 21350192]

12. activity of Fabp2 [PMID 21350192]
   is causally upstream of or within response to starvation [PMID 21350192]

Gene products: Fabp1, Fabp2

Model: Fabp1 mouse PMID:21350192